Phytochemicals Targeting BDNF Signaling for Treating Neurological Disorders
Phytochemicals Targeting BDNF Signaling for Treating Neurological Disorders. Alka Ashok Singh, et al. Brain Sci. 2025 Mar;15(3). PMC11939912, F2

BDNF/TrkB signaling pathway: three main signaling pathways—MAPK/ERK, PI3K, and PLCγ—are activated when BDNF binds to TrkB-FL in neurons, leading to receptor homodimerization and stimulation and regulating various processes essential to neuronal function. As an alternative, TrkB-T1 also plays a role in regulating the level of BDNF in a given area as well as the shape of individual cells in astrocytes and neurons (created by draw.io, version v26.0.16)

Automatic matches of the figure's words to Homo sapiens gene names (unchecked): BDNF, SHE, GRB2, GAB1, BAD, RHO
